SynGO synapse annotation of Stx7
GO-CAM causal activity model. Organism: Rattus norvegicus.
Rationale: Table I: The transmembrane protein Syntaxin 7 was identified by mass spec in purified SV fraction 24/10/2017 Pim - Based on the known transmembrane topology of the protein, the "integral component of ... membrane" term was chosen.. Experimental description: Materials and Methods: SVs were purified from rat brain
Gene products: Stx7

Annotated activities:
1. activity of Stx7 [cell fractionation, mass spectrometry: PMID 17110340]
   occurs in: synaptic vesicle membrane (part of brain) [PMID 17110340]